Organism: Homo sapiens
Category: Metabolite Pathway / Drug Action

Summary:
Tobramycin (also named aktob or tobi) is an aminoglycoside antibiotic that can be used to treat various gram-negative bacterial infections such as the species of Pseudomonas. Bacterial 30S ribosomal subunit protein and four nucleotides of 16S rRNA will be bound with tobramycin irreversibly to cause misreading of mRNA; so that formation of mRNA could be prevented because of incorrect insertion of amino acids to polypeptide will result nonfunctional or toxic peptides. Therefore, there is no protein synthesis for bacteria.

Proteins:
Bacterial Ribosome (rplS, P0A7K6)

Metabolites:
Adenosine monophosphate; Adenosine triphosphate; Pyrophosphate; Tobramycin

Reactions and transport:
1. Adenosine triphosphate => Adenosine monophosphate + Pyrophosphate

Regulation:
Inhibition (-): Tobramycin [Cytoplasm]; Bacterial Ribosome (rplS) [Cytoplasm]; Tobramycin inhibits Bacterial Ribosome

Linked pathways:
Tobramycin inhibits Bacterial Ribosome

References:
PMID 2126686

Pathway: Tobramycin Action Pathway (SMP0000711, PW000688)